Action of repurposed drugs targeting the phosphoinositide 3-kinase, p53, and hypoxia-inducible factor-1A signaling pathways
Targetable pathways for drug repurposing in gastric cancer. Alba Valero-Almingol, et al. World J Gastroenterol. 2025 Oct 21;31(39). PMC12576563, F2

Mechanisms of action of repurposed drugs targeting the phosphoinositide 3-kinase, p53, and hypoxia-inducible factor-1α signaling pathways. Purple form indicated main pathway proteins; light blue form indicated drugs; dark blue form indicated proteins involved in the mechanism of action of the drug; “?” symbol indicated target is not clear. ATRA: All-trans retinoic acid; Pin1: Peptidyl-prolyl cis-trans isomerase NIMA-interacting 1; AMPK: Adenosine 5’-monophosphate-activated protein kinase; SRC: Proto-oncogene tyrosine-protein kinase Src; DRD2: Dopamine receptor D2; HDAC1/2: Histone deacetylase 1/2; PI3K: Phosphoinositide 3-kinase; AKT: Protein kinase B; mTOR: Mammalian target of rapamycin; SMHT2: Serine hydroxymethyl transferase 2

Candidate Homo sapiens genes, from OCR of the figure and alias matching: SRC, DRD2, HDAC2, HDAC1, PIN1, MTOR
